varespladib
Rattus norvegicus, Comparative Toxicogenomics Database, MeSH C117948

Varespladib results in decreased activity of protein:
- Pla2g2a (PMID 10027849)

Interactions in context:
- [Antivenins co-treated with varespladib] inhibits the reaction [micrurus venom results in increased expression of GPT protein] (PMID 34774704)

Effects on cell and tissue processes:
- [varespladib co-treated with Antivenins] inhibits the reaction [micrurus venom results in decreased blood coagulation], in Blood (PMID 34774704)
- [Antivenins co-treated with varespladib] inhibits the reaction [[micrurus venom affects creatinine metabolic process] which results in increased abundance of Creatinine], in Serum (PMID 34774704)
- varespladib inhibits the reaction [micrurus venom results in increased cytolysis], in Erythrocytes (PMID 27571102)
- [Antivenins co-treated with varespladib] inhibits the reaction [micrurus venom affects leukocyte homeostasis], in Blood (PMID 34774704)
- varespladib inhibits the reaction [micrurus venom affects lymphocyte homeostasis], in Blood (PMID 34774704)
- varespladib promotes the reaction [Antivenins inhibits the reaction [micrurus venom affects lymphocyte homeostasis]], in Blood (PMID 34774704)
- [Antivenins co-treated with varespladib] inhibits the reaction [micrurus venom affects neutrophil homeostasis], in Blood (PMID 34774704)
- varespladib inhibits the reaction [micrurus venom affects neutrophil homeostasis], in Blood (PMID 34774704)
- varespladib inhibits the reaction [micrurus venom results in increased phospholipase A2 activity] (PMID 27571102)
- varespladib promotes the reaction [Antivenins inhibits the reaction [micrurus venom affects regulation of circulating fibrinogen levels]], in Blood (PMID 34774704)
